Pathway figure: In vitro cascade for production of GA
Paper: Cell-based and cell-free biocatalysis for the production of d-glucaric acid. Lu-Zhou Chen, et al. Biotechnol Biofuels. 2020;13:203. PMC7731778, F4

Caption: In vitro cascade for production of GA. Four different methods of synthesizing GA in vitro are represented by different colored text and arrows [, –]. a Pink text indicates the GA synthesis route starting from sucrose. Sucrose is converted to G1P by SP, and then GA is produced by the action of five enzymes—PGM, IPS, IMP, MIOX, and Udh. Orange text represents the in vitro synthesis route of GA starting from glucurononxylan hemicellulose. Blue text represents a novel synthesis route of GA starting from glucurononxylan hemicellulose. b Black text represents the in vitro synthesis route of GA starting from G1P. The reaction was divided into two parts: high-temperature and low-temperature systems. The enzymes related to the GA pathway were connected to zeolite via a peptide linker. AG glucuronidase, AxyAgu115A GH115 α-glucuronidase, G1P glucose-1-phosphate, G6P glucose-6-phosphate, GOOX gluco-oligosaccharide oxidase, I1P myo-inositol-1-phosphate, IMP inositol-1-monophosphatase, IPS myo-inositol-3-phosphate, MI myo-inositol, MIOX myo-inositol oxygenase, Nox NADH oxidase, PGM phosphoglucomutase, SP sucrose phosphorylase, Udh uronate dehydrogenase, XYN xylanase
